Schematic representation of glycolysis, the pentose phosphate pathway (PPP), glutaminolysis and lipid synthesis and their inhibition by polyphenols in breast cancer cells
Chemoprevention of Breast Cancer by Dietary Polyphenols. Maria-Magdalena Mocanu, et al. Molecules. 2015 Dec;20(12):22578-22620. PMC6332464, F2

Schematic representation of glycolysis, the pentose phosphate pathway (PPP), glutaminolysis and lipid synthesis and their inhibition by polyphenols in breast cancer cells. During glycolysis, glucose enters the cell through the glucose transporter (GLUT) and then it is oxidized to pyruvate followed by reduction to lactate. Lactate is released from the cell through the monocarboxylate transporter (MCT). The rate of aerobic glycolysis in cancer cells is increased in detriment of ATP production. The intermediate compounds from the glycolytic pathway are further used to synthetize nucleotides, amino acids and lipids required for the proliferation of cancer cells [,,,]. The glucose transporter can be inhibited by EGCG, quercetin, phloretin, kaempferol [,,], PFK by resveratrol [], and MCT by kaempferol []. Abbreviations: PEP, phosphoenolyruvate; TCA, tricarboxylic acid cycle; F-2,6-BP, fructose-2,6-biphosphate; α-KG, alpha-ketoglutarate; HK, hexokinase; G6PDH, glucose-6-phosphate dehydrogenase; PFK, phosphofructokinase; PHGDH, 3-phosphoglycerate dehydrogenase; PKM2, pyruvate kinase isoform M2; LDHA, lactate dehydrogenase A; Acetyl CoA, acetyl coenzyme A; ADP, acid adenosine diphosphate; ATP, acid adenosine triphosphate; NADP+, nicotinamide adenine dinucleotide phosphate (oxidized); NADPH, reduced nicotinamide adenine dinucleotide phosphate; NADH, reduced nicotinamide adenine dinucleotide; NAD+, nicotinamide adenine dinucleotide (oxidized).

Text mining of the figure suggests these Homo sapiens genes: F2, PHGDH, LDHA
